UGT1A4 (Homo sapiens): relations recorded in Recon X
The pairs below are inferred automatically from reactions and complexes. Any citations are for those, not for the pair itself.

UGT1A4 catalyses a step that follows the step catalysed by CYP26B1 [PMID 8295481, 10823918, 12091498]; EPHX1 [PMID 10933884]; SLC35D1 [PMID 1339448, 1634050, 1898728, 2229315, 2627761, 3082969 and 24 more]; STS [PMID 2765556, 3988241, 7263841, 8333863, 8767510, 11861502].
UGT1A4 controls consumption of 3,3',5-triiodo-L-thyronine [PMID 7263841, 8405382]; 3,3'-diiodo-L-thyronine [PMID 7263841]; 3,5-Diiodothyronine [PMID 3988241, 7263841, 8333863]; 9-cis-retinoate [PMID 8295481]; L-thyroxine [PMID 7263841, 8405382]; N-hydroxy-MeIQx [PMID 10537291]; UDP-alpha-D-glucuronate(3-) [PMID 1339448, 1634050, 1898728, 2229315, 2627761, 3082969 and 23 more]; isotretinoin [PMID 10702251].
UGT1A4 controls production of 10-Hydroxy-octadec-12Z-enoate-9-beta-D-glucuronide [PMID 10933884]; 12-Hydroxy-13-O-D-glucuronoside-octadec-9Z-enoate [PMID 10933884]; 12-O-D-Glucuronoside-13-hydroxyoctadec-9Z-enoate [PMID 10933884]; 4-Oxo-9-cis-retinoyl-beta-glucuronide [PMID 8295481]; 9-Hydroxy-10-O-D-glucuronoside-12Z-octadecenoate [PMID 10933884]; 9-cis-retinoyl-beta-D-glucuronide [PMID 8295481]; UDP(3-) [PMID 1339448, 1898728, 2229315, 2627761, 3090812, 3988241 and 14 more]; rac-4-Hydroxy-4-O-(beta-D-glucuronide)-all-trans-retinyl acetate [PMID 10702251]; rac-5,6-Epoxy-retinoyl-beta-D-glucuronide [PMID 10702251].